Organism: Aquifex aeolicus (strain VF5)

Member: Glycogen synthase, gene glgA (aq_721), UniProt O66935, EC 2.4.1.21
  [(1->4)-alpha-D-glucosyl](n) + ADP-alpha-D-glucose = [(1->4)-alpha-D-glucosyl](n+1) + ADP + H(+) [RHEA:18189]
  Evidence for the pathway: by sequence model
Member: 1,4-alpha-glucan branching enzyme GlgB, gene glgB (aq_722), UniProt O66936, EC 2.4.1.18
  Transfers a segment of a (1->4)-alpha-D-glucan chain to a primary hydroxy group in a similar glucan chain.
  Evidence for the pathway: by sequence model

Pathway: glycogen biosynthesis (glycan biosynthesis) in Aquifex aeolicus (strain VF5).
